L-rhamnose metabolism in Escherichia coli O1:K1 / APEC

Class: Carbohydrate metabolism

Member: L-rhamnose mutarotase, gene rhaM (Ecok1_38740), UniProt A1AI78, EC 5.1.3.32
  alpha-L-rhamnose = beta-L-rhamnose [RHEA:25584]
  Location: Cytoplasm
  Evidence for the pathway: by sequence model
